(LAra)1 (*)2
KEGG glycan G10584

Properties:
- Composition: (LAra)1 (*)2

Comment:
- Same as: C02474

Cross-references:
- GlyTouCan: G75369FI
